Organism: Homo sapiens

Regulation collected from pathway and interaction resources:
1. CDC42 (Cell division control protein 42 homolog) activates [this gene product] [ACSN, BioGRID, Cui2007, DIP, HINT, HPRD, IntAct, KEGG, LMPID, Lit-BM-17, NetPath, REACH, SIGNOR, SPIKE, Sparser, Wang; PMID 10461188, 10467124, 10511705, 10559936, 10613909, 10934474, 10940259, 11248548, 11340065, 11413130, 11950587, 15003621, 15020669, 15713627, 16293614, 18719708, 8625410, 10724160, 8643625, 10360578, 10360579, 10684602, 10713100, 22252508, 25502805, 28539360, 9422512, 9660763, 10068673, 10802735, 12235133, 12769846, 15361624, 9742969, 20936779, 31515488, 7493928, 8805223, 9601050, 15075243, 10747096, 25758716, 27871158, 16189514]
2. HCK (Tyrosine-protein kinase HCK) activates [this gene product] [HINT, HPRD, HPRD-phos, IntAct, PhosphoNetworks, PhosphoPoint, PhosphoSite, SIGNOR, SPIKE, Sparser, dbPTM, iPTMnet, phosphoELM; PMID 12029088, 19234535, 10068673, 12235133, 12769846, 16497976, 18088087, 19901323, 9742969, 12769847, 15592455, 14707117, 17145710, 18083107, 19690332]
3. FYN (Tyrosine-protein kinase Fyn) activates [this gene product] [BioGRID, DOMINO, HINT, HPRD, IntAct, NetPath, PhosphoPoint, SIGNOR, SPIKE, Sparser, Wang, dbPTM, iPTMnet; PMID 10532312, 12431372, 7565724, 14707117, 8805332, 10224664, 25709608, 16713569, 12235133, 15592455, 18083107, 18088087, 19690332]
4. BTK (Tyrosine-protein kinase BTK) activates [this gene product] [HINT, HPRD, HPRD-phos, InnateDB, PhosphoNetworks, PhosphoPoint, PhosphoSite, Reactome, SIGNOR, Sparser, iPTMnet, phosphoELM; PMID 10068673, 10590061, 8892607, 9742969, 12235133, 12769846, 16497976, 18088087, 19901323, 12769847, 15592455, 14707117]
5. CSNK2A1 (Casein kinase II subunit alpha) activates [this gene product] [HPRD, HPRD-phos, PhosphoNetworks, PhosphoPoint, PhosphoSite, SIGNOR, SPIKE, iPTMnet, phosphoELM; PMID 12769847, 18088087, 10068673, 12235133, 12769846, 15592455, 9742969, 17145710]
6. FGR (Tyrosine-protein kinase Fgr) acts on [this gene product] [DOMINO, HINT, HPRD, PhosphoPoint, SPIKE; PMID 7565724, 10358777, 8805332, 8824280]
7. NCK1 (SH2/SH3 adapter protein NCK1) activates [this gene product] [BioGRID, DIP, DOMINO, HPRD, InnateDB, NetPath, SPIKE, Wang; PMID 10747096, 7565724, 11340081, 16189514]
8. PTPN12 (Tyrosine-protein phosphatase non-receptor type 12) inhibits [this gene product] [DEPOD, HINT, HPRD, HPRD-phos, IntAct, NetPath, SIGNOR, SPIKE, Wang; PMID 14707117, 11711533, 15588985, 19167335]
9. SRC (Proto-oncogene tyrosine-protein kinase Src) acts on [this gene product] [HINT, HPRD, Li2012, PhosphoPoint, REACH, SPIKE, Sparser; PMID 8805332, 8824280, 22279563, 16713569]
10. LCK (Tyrosine-protein kinase Lck) acts on [this gene product] [BioGRID, DOMINO, HINT, HPRD, PhosphoSite, REACH, Sparser, iPTMnet, phosphoELM; PMID 16293614, 16107303, 15699074]
11. CSNK2A2 (Casein kinase II subunit alpha') activates [this gene product] [HPRD, HPRD-phos, PhosphoPoint, PhosphoSite, SIGNOR, iPTMnet, phosphoELM; PMID 12769847, 18088087]
12. ITK (Tyrosine-protein kinase ITK/TSK) acts on [this gene product] [HINT, HPRD, PhosphoPoint; PMID 8810341, 8892607]
13. LCP2 (Lymphocyte cytosolic protein 2) activates [this gene product] [HPRD, NetPath, SPIKE, Wang; PMID 10747096, 16189514]
14. TNK2 (Activated CDC42 kinase 1) acts on [this gene product] [HINT, HPRD, PhosphoSite, iPTMnet, phosphoELM; PMID 16257963, 36178070]
15. ALK (ALK tyrosine kinase receptor) acts on [this gene product] [RLIMS-P, Sparser, iPTMnet; PMID 27694894]
16. LYN (Tyrosine-protein kinase Lyn) activates [this gene product] [HPRD, PhosphoSite, SIGNOR, iPTMnet, phosphoELM; PMID 17890224]
17. TEC (Tyrosine-protein kinase Tec) acts on [this gene product] [HPRD, Li2012, PhosphoPoint; PMID 8892607]
18. Signalling regulators without a cited paper, each acts on [this gene product]: ABL1 [HPRD, PhosphoSite, iPTMnet, phosphoELM]
19. Signalling regulators without a cited paper, each activates [this gene product]: BAIAP2 [KEGG]; CSF1, GRAP2, LAT, PIKFYVE, PIP4K2B, PIP5K1A, PIP5K1B, PIP5K1C, VAV1 [Wang]
20. ETS1 (Protein C-ets-1) induces transcription of [this gene product] [PAZAR, RegNetwork, TRED, TRRUST, DoRothEA confidence A; PMID 10066431]
21. MYB (Transcriptional activator Myb) induces transcription of [this gene product] [RegNetwork, TRED, TRRUST, DoRothEA confidence A; PMID 10066431]
22. SP1 (Transcription factor Sp1) induces transcription of [this gene product] [TRRUST, DoRothEA confidence D; PMID 10066431]
23. SPI1 (Transcription factor PU.1) induces transcription of [this gene product] [ARACNe-GTEx, RegNetwork, TRED, TRRUST, DoRothEA confidence A; PMID 10066431]
24. Dephosphorylation at Tyr291 by PTPN12 [HPRD, SIGNOR; PMID 11711533, 14707117]
25. Phosphorylation at Tyr291 by HCK [HPRD, KEA, PhosphoNetworks, PhosphoSite, SIGNOR, Sparser, dbPTM, phosphoELM; PMID 10068673, 12235133, 12769846, 16497976, 18088087, 19901323, 9742969, 12769847, 15592455, 14707117, 18083107, 19690332]; BTK [HPRD, KEA, PhosphoNetworks, PhosphoSite, Reactome, SIGNOR, Sparser, phosphoELM; PMID 10068673, 12235133, 12769846, 16497976, 18088087, 19901323, 9742969, 12769847, 15592455, 14707117]; FYN [SIGNOR, Sparser, dbPTM; PMID 25709608, 14707117, 12235133, 15592455, 18083107, 18088087, 19690332]; CSNK2A1 [KEA; PMID 10068673, 12235133, 12769846, 12769847, 15592455, 9742969]; PTPN12 [SIGNOR; PMID 14707117]; LYN [HPRD, PhosphoSite, SIGNOR, phosphoELM; PMID 17890224]; LCK [HPRD, PhosphoSite, REACH, Sparser, phosphoELM; PMID 15699074]; ABL1 [HPRD, PhosphoSite, phosphoELM]; TNK2 [HPRD, PhosphoSite, phosphoELM]
26. Phosphorylation at Ser483 by CSNK2A1 [HPRD, KEA, PhosphoNetworks, PhosphoSite, SIGNOR, phosphoELM; PMID 12769847, 18088087]; CSNK2A2 [HPRD, KEA, PhosphoSite, SIGNOR, phosphoELM; PMID 12769847, 18088087]
27. Phosphorylation at Ser484 by CSNK2A1 [HPRD, KEA, PhosphoNetworks, PhosphoSite, SIGNOR, phosphoELM; PMID 12769847, 18088087]; CSNK2A2 [HPRD, KEA, PhosphoSite, SIGNOR, phosphoELM; PMID 12769847, 18088087]
28. Binding partners, no direction known: ACTC1 [HPRD, SPIKE; PMID 12029088, 16189514]; ARHGAP1 [HPRD, SPIKE; PMID 8805223, 16189514]; CRKL [HPRD, NetPath, Wang; PMID 11313252, 12504004]; FYB1 [HPRD, NetPath, Wang; PMID 10747096]; GAS7 [DOMINO, SPIKE; PMID 16055720, 16713569]; GRB2 [HINT, HPRD, InnateDB, SPIKE; PMID 10590061, 8805332, 8892607, 9307968, 10224664, 16713569]; ITSN2 [HINT, HPRD, Lit-BM-17; PMID 11748279, 22558309]; PIK3R1 [HPRD, SPIKE; PMID 10358777, 16713569]; PLCG1 [HINT, HPRD, SPIKE; PMID 8805332, 8824280, 8892607, 16713569]; PSTPIP1 [HINT, HPRD, NetPath, SPIKE, Wang; PMID 11313252, 14707117, 9488710, 16189514]; RAC1 [HPRD, SPIKE; PMID 8643625, 16189514, 8805223]; RHOJ [HINT, HPRD; PMID 10967094, 14521508]; TRIP10 [HINT, HPRD, Lit-BM-17, SPIKE; PMID 10713100, 16713569]; VASP [HINT, HPRD, SPIKE, Wang; PMID 11598004, 16055720, 16189514]; [this gene product] [DIP, HINT, HPRD, IntAct, NetPath; PMID 18650809, 10724160, 12769847, 10747096, 14707117, 19643989]; WBP4 [DOMINO, SPIKE; PMID 16055720]; WIPF1 [HINT, HPRD, HuRI, IntAct, Lit-BM-17, NetPath, SPIKE, Wang; PMID 10202051, 12591280, 16055720, 16488394, 17213309, 19805221, 19817875, 9405671, 9694849, 21988832, 25416956, 12504004, 19643989, 16189514]; WIPF2 [ELM, HPRD, LMPID, Lit-BM-17; PMID 12213210, 15265696, 16055720, 21988832]; ZAP70 [NetPath, Wang; PMID 12504004]

Intercellular roles and location: intracellular
NetPath pathways: B cell receptor (BCR); Kit Receptor; T Cell Receptor (TCR)

Target: WAS
Identifier: P42768
Protein name: Actin nucleation-promoting factor WAS